Pathway: thiamine diphosphate biosynthesis
Organism: Saccharomyces cerevisiae (strain ATCC 204508 / S288c) (Baker's yeast)

Class: Cofactor biosynthesis

Member: 4-amino-5-hydroxymethyl-2-methylpyrimidine phosphate synthase THI11, gene THI11 (YJR156C), UniProt P47183, EC 2.-.-.-
  N(6)-(pyridoxal phosphate)-L-lysyl-[4-amino-5-hydroxymethyl-2-methylpyrimidine phosphate synthase] + L-histidyl-[4-amino-5-hydroxymethyl-2-methylpyrimidine phosphate synthase] + 2 Fe(3+) + 4 H2O => L-lysyl-[4-amino-5-hydroxymethyl-2-methylpyrimidine phosphate synthase] + (2S)-2-amino-5-hydroxy-4-oxopentanoyl-[4-amino-5-hydroxymethyl-2-methylpyrimidine phosphate synthase] + 4-amino-2-methyl-5-(phosphooxymethyl)pyrimidine + 3-oxopropanoate + 2 Fe(2+) + 2 H(+) [RHEA:65756]
  Cofactors: Fe cation
  Evidence for the pathway: curator inference (PMID:12777485)
Member: 4-amino-5-hydroxymethyl-2-methylpyrimidine phosphate synthase THI12, gene THI12 (YNL332W), UniProt P42883, EC 2.-.-.-
  N(6)-(pyridoxal phosphate)-L-lysyl-[4-amino-5-hydroxymethyl-2-methylpyrimidine phosphate synthase] + L-histidyl-[4-amino-5-hydroxymethyl-2-methylpyrimidine phosphate synthase] + 2 Fe(3+) + 4 H2O => L-lysyl-[4-amino-5-hydroxymethyl-2-methylpyrimidine phosphate synthase] + (2S)-2-amino-5-hydroxy-4-oxopentanoyl-[4-amino-5-hydroxymethyl-2-methylpyrimidine phosphate synthase] + 4-amino-2-methyl-5-(phosphooxymethyl)pyrimidine + 3-oxopropanoate + 2 Fe(2+) + 2 H(+) [RHEA:65756]
  Cofactors: Fe cation
  Evidence for the pathway: curator inference (PMID:12777485)
Member: 4-amino-5-hydroxymethyl-2-methylpyrimidine phosphate synthase THI13, gene THI13 (YDL244W), UniProt Q07748, EC 2.-.-.-
  N(6)-(pyridoxal phosphate)-L-lysyl-[4-amino-5-hydroxymethyl-2-methylpyrimidine phosphate synthase] + L-histidyl-[4-amino-5-hydroxymethyl-2-methylpyrimidine phosphate synthase] + 2 Fe(3+) + 4 H2O => L-lysyl-[4-amino-5-hydroxymethyl-2-methylpyrimidine phosphate synthase] + (2S)-2-amino-5-hydroxy-4-oxopentanoyl-[4-amino-5-hydroxymethyl-2-methylpyrimidine phosphate synthase] + 4-amino-2-methyl-5-(phosphooxymethyl)pyrimidine + 3-oxopropanoate + 2 Fe(2+) + 2 H(+) [RHEA:65756]
  Cofactors: Fe cation
  Function: Responsible for the formation of the pyrimidine heterocycle in the thiamine biosynthesis pathway. Catalyzes the formation of hydroxymethylpyrimidine phosphate (HMP-P) from histidine and pyridoxal phosphate (PLP). The protein uses PLP and the active site histidine to form HMP-P, generating an inactive enzyme. The enzyme can only undergo a single turnover, which suggests it is a suicide enzyme.
  Evidence for the pathway: curator inference (PMID:12777485)
Member: 4-amino-5-hydroxymethyl-2-methylpyrimidine phosphate synthase THI5, gene THI5 (YFL058W), UniProt P43534, EC 2.-.-.-
  N(6)-(pyridoxal phosphate)-L-lysyl-[4-amino-5-hydroxymethyl-2-methylpyrimidine phosphate synthase] + L-histidyl-[4-amino-5-hydroxymethyl-2-methylpyrimidine phosphate synthase] + 2 Fe(3+) + 4 H2O => L-lysyl-[4-amino-5-hydroxymethyl-2-methylpyrimidine phosphate synthase] + (2S)-2-amino-5-hydroxy-4-oxopentanoyl-[4-amino-5-hydroxymethyl-2-methylpyrimidine phosphate synthase] + 4-amino-2-methyl-5-(phosphooxymethyl)pyrimidine + 3-oxopropanoate + 2 Fe(2+) + 2 H(+) [RHEA:65756] PMID:23048037
  Cofactors: Fe cation
  Evidence for the pathway: curator inference (PMID:12777485)

Sub-pathway: 4-amino-2-methyl-5-diphosphomethylpyrimidine from 5-amino-1-(5-phospho-D-ribosyl)imidazole
Step 2 of 3: Hydroxymethylpyrimidine/phosphomethylpyrimidine kinase THI20, gene THI20 (YOL055C), UniProt Q08224, EC 2.7.1.49, 2.7.4.7, 3.5.99.2
  4-amino-5-hydroxymethyl-2-methylpyrimidine + ATP => 4-amino-2-methyl-5-(phosphooxymethyl)pyrimidine + ADP + H(+) [RHEA:23096] PMID:15967475
  4-amino-2-methyl-5-(phosphooxymethyl)pyrimidine + ATP => 4-amino-2-methyl-5-(diphosphooxymethyl)pyrimidine + ADP [RHEA:19893] PMID:15967475
  thiamine + H2O => 5-(2-hydroxyethyl)-4-methylthiazole + 4-amino-5-hydroxymethyl-2-methylpyrimidine + H(+) [RHEA:17509] PMID:15967475
  Function: Trifunctional protein with both thiamine biosynthetic and degradative activity (PubMed:15967475). Within the thiamine biosynthesis pathway, catalyzes the phosphorylation of hydroxymethylpyrimidine (HMP) to hydroxymethylpyrimidine phosphate (HMP-P), as well as of HMP-P to HMP-PP (PubMed:10383756, PubMed:15967475). Also has thiaminase II activity and degrades thiamine using water as the nucleophile, resulting only in the formation of HMP (4-amino-2-methyl-5-hydroxymethylpyrimidine) and Thz (4-methyl-5-thiazole ethanol) (PubMed:15967475).
  Evidence for the pathway: experimental (PMID:15967475)
Step 2 of 3: Hydroxymethylpyrimidine/phosphomethylpyrimidine kinase THI21, gene THI21 (YPL258C), UniProt Q08975, EC 2.7.1.49, 2.7.4.7
  4-amino-5-hydroxymethyl-2-methylpyrimidine + ATP = 4-amino-2-methyl-5-(phosphooxymethyl)pyrimidine + ADP + H(+) [RHEA:23096]
  4-amino-2-methyl-5-(phosphooxymethyl)pyrimidine + ATP = 4-amino-2-methyl-5-(diphosphooxymethyl)pyrimidine + ADP [RHEA:19893]
Step 3 of 3: Hydroxymethylpyrimidine/phosphomethylpyrimidine kinase THI20, gene THI20 (YOL055C), UniProt Q08224, EC 2.7.1.49, 2.7.4.7, 3.5.99.2
  4-amino-5-hydroxymethyl-2-methylpyrimidine + ATP => 4-amino-2-methyl-5-(phosphooxymethyl)pyrimidine + ADP + H(+) [RHEA:23096] PMID:15967475
  4-amino-2-methyl-5-(phosphooxymethyl)pyrimidine + ATP => 4-amino-2-methyl-5-(diphosphooxymethyl)pyrimidine + ADP [RHEA:19893] PMID:15967475
  thiamine + H2O => 5-(2-hydroxyethyl)-4-methylthiazole + 4-amino-5-hydroxymethyl-2-methylpyrimidine + H(+) [RHEA:17509] PMID:15967475
  Function: Trifunctional protein with both thiamine biosynthetic and degradative activity (PubMed:15967475). Within the thiamine biosynthesis pathway, catalyzes the phosphorylation of hydroxymethylpyrimidine (HMP) to hydroxymethylpyrimidine phosphate (HMP-P), as well as of HMP-P to HMP-PP (PubMed:10383756, PubMed:15967475). Also has thiaminase II activity and degrades thiamine using water as the nucleophile, resulting only in the formation of HMP (4-amino-2-methyl-5-hydroxymethylpyrimidine) and Thz (4-methyl-5-thiazole ethanol) (PubMed:15967475).
  Evidence for the pathway: experimental (PMID:15967475)
Step 3 of 3: Hydroxymethylpyrimidine/phosphomethylpyrimidine kinase THI21, gene THI21 (YPL258C), UniProt Q08975, EC 2.7.1.49, 2.7.4.7
  4-amino-5-hydroxymethyl-2-methylpyrimidine + ATP = 4-amino-2-methyl-5-(phosphooxymethyl)pyrimidine + ADP + H(+) [RHEA:23096]
  4-amino-2-methyl-5-(phosphooxymethyl)pyrimidine + ATP = 4-amino-2-methyl-5-(diphosphooxymethyl)pyrimidine + ADP [RHEA:19893]
  Function: Catalyzes the phosphorylation of hydroxymethylpyrimidine phosphate (HMP-P) to HMP-PP, and also probably that of HMP to HMP-P.

Sub-pathway: 4-methyl-5-(2-phosphoethyl)-thiazole from 5-(2-hydroxyethyl)-4-methylthiazole
Step 1 of 1: Thiamine biosynthetic bifunctional enzyme, gene THI6 (YPL214C), UniProt P41835, EC 2.5.1.3, 2.7.1.50
  2-[(2R,5Z)-2-carboxy-4-methylthiazol-5(2H)-ylidene]ethyl phosphate + 4-amino-2-methyl-5-(diphosphooxymethyl)pyrimidine + 2 H(+) = thiamine phosphate + CO2 + diphosphate [RHEA:47844]
  2-(2-carboxy-4-methylthiazol-5-yl)ethyl phosphate + 4-amino-2-methyl-5-(diphosphooxymethyl)pyrimidine + 2 H(+) = thiamine phosphate + CO2 + diphosphate [RHEA:47848]
  4-methyl-5-(2-phosphooxyethyl)-thiazole + 4-amino-2-methyl-5-(diphosphooxymethyl)pyrimidine + H(+) = thiamine phosphate + diphosphate [RHEA:22328]
  5-(2-hydroxyethyl)-4-methylthiazole + ATP = 4-methyl-5-(2-phosphooxyethyl)-thiazole + ADP + H(+) [RHEA:24212]
  Cofactors: Mg(2+)
  Function: Essential for thiamine biosynthesis. The kinase activity is involved in the salvage synthesis of TH-P from the thiazole.
  Function: Condenses 4-methyl-5-(beta-hydroxyethyl)thiazole monophosphate (THZ-P) and 2-methyl-4-amino-5-hydroxymethyl pyrimidine pyrophosphate (HMP-PP) to form thiamine monophosphate (TMP).

Sub-pathway: thiamine diphosphate from thiamine
Step 1 of 1: Thiamine pyrophosphokinase, gene THI80 (YOR143C), UniProt P35202, EC 2.7.6.2
  thiamine + ATP = thiamine diphosphate + AMP + H(+) [RHEA:11576] PMID:8394343
  Evidence for the pathway: experimental (PMID:8394343)

Sub-pathway: thiamine phosphate from 4-amino-2-methyl-5-diphosphomethylpyrimidine and 4-methyl-5-(2-phosphoethyl)-thiazole
Step 1 of 1: Thiamine biosynthetic bifunctional enzyme, gene THI6 (YPL214C), UniProt P41835, EC 2.5.1.3, 2.7.1.50
  2-[(2R,5Z)-2-carboxy-4-methylthiazol-5(2H)-ylidene]ethyl phosphate + 4-amino-2-methyl-5-(diphosphooxymethyl)pyrimidine + 2 H(+) = thiamine phosphate + CO2 + diphosphate [RHEA:47844]
  2-(2-carboxy-4-methylthiazol-5-yl)ethyl phosphate + 4-amino-2-methyl-5-(diphosphooxymethyl)pyrimidine + 2 H(+) = thiamine phosphate + CO2 + diphosphate [RHEA:47848]
  4-methyl-5-(2-phosphooxyethyl)-thiazole + 4-amino-2-methyl-5-(diphosphooxymethyl)pyrimidine + H(+) = thiamine phosphate + diphosphate [RHEA:22328]
  5-(2-hydroxyethyl)-4-methylthiazole + ATP = 4-methyl-5-(2-phosphooxyethyl)-thiazole + ADP + H(+) [RHEA:24212]
  Cofactors: Mg(2+)
  Function: Essential for thiamine biosynthesis. The kinase activity is involved in the salvage synthesis of TH-P from the thiazole.
  Function: Condenses 4-methyl-5-(beta-hydroxyethyl)thiazole monophosphate (THZ-P) and 2-methyl-4-amino-5-hydroxymethyl pyrimidine pyrophosphate (HMP-PP) to form thiamine monophosphate (TMP).
